Regulon: PsrA regulon
Organism: Vibrio angustum S14
Source: RegPrecise 3
Regulator type: Transcription factor
Regulation mode: repressor
Size: 9 genes in 6 operons
Method: comparative genomics reconstruction; positions are relative to the first gene's start codon
Biological process: Fatty acid degradation
Effector: Oleate
Regulator family: TetR
Regulator locus tag: VAS14_00861
Regulog: PsrA - Vibrionales

Regulated operons:
- fadH. Site: ATGTAAACAAATGTTTGAAA at -76 (score 5.5). Genes: fadH (VAS14_05978): 2,4-dienoyl-CoA reductase [NADPH] (EC 1.3.1.34).
- fadB-fadA. Site: TGTTAAACAAATGTTTAAAT at -132 (score 5.4). Genes: fadB (VAS14_22297): Enoyl-CoA hydratase (EC 4.2.1.17) / Delta(3)-cis-delta(2)-trans-enoyl-CoA isomerase (EC 5.3.3.8) / 3-hydroxyacyl-CoA dehydrogenase (EC 1.1.1.35) / 3-hydroxybutyryl-CoA epimerase (EC 5.1.2.3); fadA (VAS14_22302): 3-ketoacyl-CoA thiolase (EC 2.3.1.16) @ Acetyl-CoA acetyltransferase (EC 2.3.1.9).
- fadI-fadJ. Site: ATTTAAACACTTGATTGAAT at -114 (score 5.4). Genes: fadI (VAS14_17336): 3-ketoacyl-CoA thiolase (EC 2.3.1.16) @ Acetyl-CoA acetyltransferase (EC 2.3.1.9); fadJ (VAS14_17341): Enoyl-CoA hydratase (EC 4.2.1.17) / Delta(3)-cis-delta(2)-trans-enoyl-CoA isomerase (EC 5.3.3.8) / 3-hydroxyacyl-CoA dehydrogenase (EC 1.1.1.35) / 3-hydroxybutyryl-CoA epimerase (EC 5.1.2.3).
- psrA-fadE. Site: ATTTAAACATGTGTTTAATA at -33 (score 5.7). Genes: psrA (VAS14_00861): Predicted transcriptional regulator for fatty acid degradation PsrA, TetR family; fadE (VAS14_00866): Acyl-CoA dehydrogenase, short-chain specific (EC 1.3.99.2).
- fadD. Site: TTTCATACAAGTGTTTAAAA at -215 (score 5.3). Genes: fadD (VAS14_14924): Long-chain-fatty-acid--CoA ligase (EC 6.2.1.3).
- fadD. Site: ATATAAACGCTTGTTTGATT at -88 (score 5.5). Genes: fadD (VAS14_17861): Long-chain-fatty-acid--CoA ligase (EC 6.2.1.3).
